CXCL1: pathway-derived functional interactions
Reactome functional interaction network. Organism: Homo sapiens.

- CXCL1 is acted on by [expression control] NFKB1, REL, RELA, SP1, SP3.
- CXCL1 is functionally linked, without direction, to [same complex, shared input] CXCR2, GNAI1, GNAI2, GNAI3, GNAT3, GNB1, GNG2.
- CXCL1 is inhibited by (-) [inhibition] GPSM1, GPSM3.